Aerobic very long chain-PUFA biosynthetic pathways modified from Napier () including microorganisms, plants, and animals
Molecular mechanism of substrate specificity for delta 6 desaturase from Mortierella alpina and Micromonas pusilla. Haisu Shi (史海粟), et al. J Lipid Res. 2015 Dec;56(12):2309-2321. PMC4655987, F1

Aerobic very long chain-PUFA biosynthetic pathways modified from Napier () including microorganisms, plants, and animals. The various routes for biosynthesis of AA, EPA, and DHA are shown, as mediated by the consecutive action of desaturases and elongases. The predominant delta 6 pathway is shown by black boxes with white bold font, as is the alternative D8 pathway. Three routes for DHA biosynthesis are shown: microbial D4 pathway, mammalian “Sprecher” pathway, and polyketide synthase (PKS) pathway [PUFAs are synthesized by polyketide synthase controlling chain length ()]. FADS12, FADS15, and FADS17 are found in plants, but not in mammals. FADS4 is also only found in plants and in marine teleost fish species (). There is no alternative delta 8 pathway or microbial delta 4 pathway in M. alpina. ELOVL, elongation of long-chain fatty acids; FADS9, delta 9 desaturase; ELO9, delta 9 elongase; FADS12, delta 12 desaturase; FADS15, delta 15 desaturase; ELO6, delta 6 elongase; FADS8, delta 8 desaturase; FADS5, delta 5 desaturase; FADS17, delta 17 desaturase; ELO5, delta 5 elongase; FADS19, delta 19 desaturase; FADS4, delta 4 desaturase; ELO7, delta 7 elongase.

Text mining of the figure suggests these Homo sapiens genes: FADS6, EDA, GLA
